Binding of microtubule stabilizing agents (MSA) to microtubules leads to Disturbance in microtubule dynamic instability
Key event relationship 1833, AOP-Wiki
Upstream event: Binding of microtubule stabilizing agents (MSA) to microtubules
Downstream event: Disturbance in microtubule dynamic instability

Part of:
- Microtubule interacting drugs lead to peripheral neuropathy (AOP 279)

Biological plausibility:
It is well known that the binding of taxol and MSAs like epothilones and discodermolide to microtubules stabilizes microtubules thereby promoting polymerization and concomitantly suppressing depolymerisation. Therefore, they directly disturb microtubule dynamic instability. [1-9]
It is assumed that the M-Loop, which is part of the taxane pocket, undergoes conformational changes and gets more structured as a short helix is formed upon MSA binding. This structuring promotes the assembly and stabilization of microtubules as it is needed for lateral tubulin interactions. [10, 11]
Mutations in the β-tubulin gene were identified in patients with taxol-resistant non-small-cell lung cancer. Patients with β-tubulin mutations did not respond to taxol-treatment, whereas patients without β-tubulin mutations had complete or partial responses and survived longer. β-tubulin mutations were therefore identified as predictor of taxol-response thereby confirming β-tubulin as the binding and interaction site of taxol. [12]
In two taxol-resistant ovarian cancer cell lines, two point mutations were identified in the β-tubulin gene. Taxol-driven polymerization was shown to be impaired in these cells. Taxol-resistant cells did not exhibit microtubule polymerization upon taxoll treatment whereas the parental cells show increasing tubulin-polymerization with increasing doses of taxol. [13]
In two epothilone-resistant ovarian carcinoma cell lines two point mutations were identified in the β-tubulin gene. Epothilone- as well as taxol-driven polymerization was shown to be impaired in these cells while parental cells exhibit dose-dependent increase in tubulin polymerization upon epothilone A- and taxol-treatment. [14]

Empirical evidence:
- Taxol known to bind along the lumen of microtubules was proven to block microtubule dynamics. Various parameters of microtubule dynamic instability were proven to be changed upon taxol treatment in a dose-dependent manner. The growth or shortening rates were shown to be decreased and the attenuation time was increased with increasing taxol concentrations. [6, 15, 16]
- Taxol was shown to decrease the lag-time for microtubule assembly and also the critical concentration of tubulin needed for microtubule assembly. The latter was proven by centrifugation and turbidity measurements in absence and presence of taxol using different tubulin concentrations. [1, 4, 17] The critical tubulin concentration was also proven to be decreased by discodermolide and epothilone A and B. [4, 17]
- Microtubules that were polymerized in the presence of taxol were shown to be resistant to cold- or CaCl2-depolymerization. [1, 2, 5] Cold- and CaCl2-depolymerization resistance could also be proven for epothilone A and B treated [2] and also for discodermolide treated [3, 5] microtubules.
- Tubulin polymerization assay proved that taxol-resistant cells exhibit less/impaired taxol-driven tubulin polymerization compared to parental cells. [13] The same was true for epothilone-resistant cells. [14]
- Taxol, discodermolide and epothilone A and B were shown to enhance in vitro tubulin-polymerization. [2, 3, 5] Furthermore, MSAs arrest cells in mitosis shown by quantification of cells in G1 phase or at G2-M transition, quantification of mitotic figures, overall assessment of the cell number or analysis of cyclin B1 expression. [2, 3, 5, 18] It was also shown that cells, which were treated with taxol and therefore arrested in mitosis, re-enter cell cycle after washout of taxol. [18]

Uncertainties and inconsistencies:
The binding of MSAs to microtubules is extensively studies and well established. Its impact of this interaction on microtubule dynamic instability is addressed in numerous studies and the findings are largely consistent in the point of stabilization of microtubules accompanied by the disturbance of microtubule dynamic instability.
It has to be noted that microtubule destabilizing agents like the vinca alkaloids are known to bind to microtubules and disturb microtubule dynamic instability as well. However, vinca alkaloids differ in their mode of action as they bind to the end of microtubules and, in case of stoichiometric binding, promote depolymerization. [19]

References:
1. Schiff, P.B., J. Fant, and S.B. Horwitz, Promotion of microtubule assembly in vitro by taxol. Nature, 1979. 277(5698): p. 665-667.
2. Bollag, D.M., et al., Epothilones, a New Class of Microtubule-stabilizing Agents with a Taxol-like Mechanism of Action. Cancer Research, 1995. 55(11): p. 2325-2333.
3. Hung, D.T., J. Chen, and S.L. Schreiber, (+)-Discodermolide binds to microtubules in stoichiometric ratio to tubulin dimers, blocks taxol binding and results in mitotic arrest. Chemistry & Biology, 1996. 3(4): p. 287-293.
4. Kowalski, R.J., et al., The Microtubule-Stabilizing Agent Discodermolide Competitively Inhibits the Binding of Paclitaxel (Taxol) to Tubulin Polymers, Enhances Tubulin Nucleation Reactions More Potently than Paclitaxel, and Inhibits the Growth of Paclitaxel-Resistant Cells. Molecular Pharmacology, 1997. 52(4): p. 613-622.
5. ter Haar, E., et al., Discodermolide, A Cytotoxic Marine Agent That Stabilizes Microtubules More Potently Than Taxol. Biochemistry, 1996. 35(1): p. 243-250.
6. Derry, W.B., L. Wilson, and M.A. Jordan, Substoichiometric Binding of Taxol Suppresses Microtubule Dynamics. Biochemistry, 1995. 34(7): p. 2203-2211.
7. Dumontet, C. and M.A. Jordan, Microtubule-binding agents: a dynamic field of cancer therapeutics. Nature Reviews. Drug Discovery, 2010. 9(10): p. 790-803.
8. Jordan, M.A. and L. Wilson, Microtubules as a target for anticancer drugs. Nature Reviews Cancer, 2004. 4: p. 253.
9. Carozzi, V.A., A. Canta, and A. Chiorazzi, Chemotherapy-induced peripheral neuropathy: What do we know about mechanisms? Neurosci Lett, 2015. 596: p. 90-107.
10. Prota, A.E., et al., Molecular mechanism of action of microtubule-stabilizing anticancer agents. Science, 2013. 339(6119): p. 587-590.
11. Snyder, J.P., et al., The binding conformation of Taxol in β-tubulin: A model based on electron crystallographic density. Proceedings of the National Academy of Sciences, 2001. 98(9): p. 5312-5316.
12. Monzó, M., et al., Paclitaxel Resistance in Non–Small-Cell Lung Cancer Associated With Beta-Tubulin Gene Mutations. Journal of Clinical Oncology, 1999. 17(6): p. 1786-1786.
13. Giannakakou, P., et al., Paclitaxel-resistant Human Ovarian Cancer Cells Have Mutant β-Tubulins That Exhibit Impaired Paclitaxel-driven Polymerization. Journal of Biological Chemistry, 1997. 272(27): p. 17118-17125.
14. Giannakakou, P., et al., A common pharmacophore for epothilone and taxanes: Molecular basis for drug resistance conferred by tubulin mutations in human cancer cells. Proceedings of the National Academy of Sciences, 2000. 97(6): p. 2904-2909.
15. Witte, H., D. Neukirchen, and F. Bradke, Microtubule stabilization specifies initial neuronal polarization. The Journal of Cell Biology, 2008. 180(3): p. 619-632.
16. Jordan, M.A., et al., Mechanism of mitotic block and inhibition of cell proliferation by taxol at low concentrations. Proceedings of the
National Academy of Sciences of the United States of America, 1993. 90(20): p. 9552-9556.
17. Kowalski, R.J., P. Giannakakou, and E. Hamel, Activities of the Microtubule-stabilizing Agents Epothilones A and B with Purified Tubulin and in Cells Resistant to Paclitaxel (Taxol®). Journal of Biological Chemistry, 1997. 272(4): p. 2534-2541.
18. Risinger, A.L. and S.L. Mooberry, Cellular studies reveal mechanistic differences between taccalonolide A and paclitaxel. Cell Cycle, 2011. 10(13): p. 2162-2171.
19. Dumontet, C. and B.I. Sikic, Mechanisms of Action of and Resistance to Antitubulin Agents: Microtubule Dynamics, Drug Transport, and Cell Death. Journal of Clinical Oncology, 1999. 17(3): p. 1061-1061.